Left side:
- (3R)-hydroxy-(11Z)-eicosenoyl-CoA [(3R,11Z)-3-hydroxyicosenoyl-CoA(4−)]: CHEBI:76387; formula C41H68N7O18P3S, charge -4; SMILES CCCCCCCC/C=C\CCCCCCC[C@@H](O)CC(=O)SCCNC(=O)CCNC(=O)[C@H](O)C(C)(C)COP(=O)([O-])OP(=O)([O-])OC[C@H]1O[C@@H](n2cnc3c(N)ncnc32)[C@H](O)[C@@H]1OP(=O)([O-])[O-]
Right side:
- (2E,11Z)-eicosadienoyl-CoA [(2E,11Z)-icosadienoyl-CoA(4−)]: CHEBI:76388; formula C41H66N7O17P3S, charge -4; SMILES CCCCCCCC/C=C\CCCCCCC/C=C/C(=O)SCCNC(=O)CCNC(=O)[C@H](O)C(C)(C)COP(=O)([O-])OP(=O)([O-])OC[C@H]1O[C@@H](n2cnc3c(N)ncnc32)[C@H](O)[C@@H]1OP(=O)([O-])[O-]
- H2O [water]: CHEBI:15377; formula H2O, charge 0; SMILES O
Reaction SMILES (left to right): CCCCCCCC/C=C\CCCCCCC[C@@H](O)CC(=O)SCCNC(=O)CCNC(=O)[C@H](O)C(C)(C)COP(=O)([O-])OP(=O)([O-])OC[C@H]1O[C@@H](N2C=NC3=C2N=CN=C3N)[C@H](O)[C@@H]1OP(=O)([O-])[O-]>>CCCCCCCC/C=C\CCCCCCC/C=C/C(=O)SCCNC(=O)CCNC(=O)[C@H](O)C(C)(C)COP(=O)([O-])OP(=O)([O-])OC[C@H]1O[C@@H](N2C=NC3=C2N=CN=C3N)[C@H](O)[C@@H]1OP(=O)([O-])[O-].[H]O[H]
Status: approved, chemically balanced.

Enzymes curated in Swiss-Prot (3 proteins, 3 organisms):
- Homo sapiens (Human): HSD17B4, Peroxisomal multifunctional enzyme type 2 (P51659; physiological direction right-to-left; curator inference; PMID:15060085)
- Mus musculus (Mouse): Hsd17b4, Peroxisomal multifunctional enzyme type 2 (P51660; physiological direction right-to-left; by similarity)
- Rattus norvegicus (Rat): Hsd17b4, Peroxisomal multifunctional enzyme type 2 (P97852; physiological direction right-to-left; by similarity)

Literature: PMID:18554506, PMID:28784662

These participants make up RHEA:39247: (3R)-hydroxy-(11Z)-eicosenoyl-CoA = (2E,11Z)-eicosadienoyl-CoA + H2O
Gene Ontology function: GO:0080023 (2E)-enoyl-CoA hydratase activity
Specific form of: a long-chain (3R)-hydroxyacyl-CoA = a long-chain (2E)-enoyl-CoA + H2O (RHEA:78931)
